Regulon: nrdR regulon
Organism: Streptomyces coelicolor A3(2)
Source: Abasy Atlas
Regulator gene: SCO5804

Repressed targets (2):
- SCO5226, ribonucleotide-diphosphate reductase large chain: weak evidence
- nrdR (SCO5804), transcriptional regulator NrdR: weak evidence

Targets with no stated sign (3):
- nrdJ (SCO5805), vitamin B12-dependent ribonucleotide reductase: weak evidence
- nrdS (SCO5224), AraC family transcription regulator: weak evidence
- nrdB (SCO5225), ribonucleotide-diphosphate reductase small chain: weak evidence
